RPB3 (SGD:S000001283)
GO-CAM causal activity model. Organism: Saccharomyces cerevisiae S288C.

Annotated activities:
- RPB3 acts in transcription by RNA polymerase II [PMID 2685562]
- RPB3 acts in termination of RNA polymerase II transcription [PMID 16537912]
- RPB3 has zinc ion binding [PMID 30358795]
Other statements:
- RPB3 (contributes to DNA-directed RNA polymerase activity) [PMID 8288647]
- RPB3 (contributes to RNA-directed RNA polymerase activity) [PMID 18004386]
- RPB3 (located in nucleoplasm) [PMID 15520468]
- RPB3 (part of RNA polymerase II, core complex) [PMID 2183013]